Biosynthesis of sphaerocyclamide in Sphaerospermopsis sp. LEGE 00249

Organism: Sphaerospermopsis sp. LEGE 00249 (NCBI taxon 1380707)
Biosynthetic class: ribosomal, RiPP
Locus: MF140698.1
Annotation: completeness unknown, quality questionable, entry retired (Duplicate of BGC0001505).

Compounds
- sphaerocyclamide

Genes, in cluster order
- sphC (AVD53608.1; 62 aa, - strand): sphaerocyclamide synthesis protein SphC
- sphB (AVD53609.1; 67 aa, - strand): sphaerocyclamide synthesis protein SphB
- sphA (AVD53610.1; 667 aa, - strand): sphaerocyclamide synthesis protein SphA. predicted role: biosynthetic; domains cyanobactin_synth, Peptidase_S8
- sphE (AVD53611.1; 47 aa, + strand): sphaerocyclamide synthesis protein SphE
- AVG44180.1 (263 aa, - strand): transposase
- sphF (AVD53612.1; 290 aa, + strand): sphaerocyclamide synthesis protein SphF
- AXU44625.1 (227 aa, + strand): Uma2 family endonuclease
- AVD53613.1 (227 aa, - strand): hypothetical protein
- AVG44181.1 (111 aa, - strand): Xisl protein
- sphG (AVG44182.1; 730 aa, + strand): sphaerocyclamide synthesis protein SphG. predicted role: biosynthetic; domains cyanobactin_synth, Peptidase_S8

References: PMID 30266955

See also: BGC0001505